zoniporide
Rattus norvegicus, Comparative Toxicogenomics Database, MeSH C424422

Zoniporide results in increased phosphorylation of protein:
- Mapk1, Mapk3, Stat3 (PMID 20942815)

Zoniporide results in decreased activity of protein:
- Mpo, Slc9a1 (PMID 15037516)

Zoniporide results in decreased cleavage of protein:
- Casp3 (PMID 20942815)

Interactions in context:
- stattic inhibits the reaction [zoniporide results in increased phosphorylation of STAT3 protein] (PMID 20942815)
